Organism: Pseudoalteromonas atlantica (strain T6c / ATCC BAA-1087)

Sub-pathway: N-formimidoyl-L-glutamate from L-histidine
Step 1 of 3: Histidine ammonia-lyase, gene hutH (Patl_1022), UniProt Q15X40, EC 4.3.1.3
  L-histidine = trans-urocanate + NH4(+) [RHEA:21232]
  Location: Cytoplasm
  Evidence for the pathway: by sequence model
Step 3 of 3: Imidazolonepropionase, gene hutI (Patl_1019), UniProt Q15X43, EC 3.5.2.7
  4-imidazolone-5-propanoate + H2O = N-formimidoyl-L-glutamate [RHEA:23660]
  Cofactors: Zn(2+), Fe(3+)
  Location: Cytoplasm
  Evidence for the pathway: by sequence model

Pathway: L-histidine degradation into L-glutamate (amino-acid degradation) in Pseudoalteromonas atlantica (strain T6c / ATCC BAA-1087).
